Pathway: Carbohydrate digestion and absorption
KEGG reference pathway map04973
Class: Organismal Systems > Digestive system

Dietary carbohydrate in humans and omnivorous animals is a major nutrient. The carbohydrates that we ingest vary from the lactose in milk to complex carbohydrates. These carbohydrates are digested to monosaccharides, mostly glucose, galactose and fructose, prior to absorption in the small intestine. Glucose and galactose are initially transported into the enterocyte by SGLT1 located in the apical brush border membrane and then exit through the basolateral membrane by either GLUT2 or exocytosis. In a new model of intestinal glucose absorption, transport by SGLT1 induces rapid insertion and activation of GLUT2 in the brush border membrane by a PKC betaII-dependent mechanism. Moreover, trafficking of apical GLUT2 is rapidly up-regulated by glucose and artificial sweeteners, which act through T1R2 + T1R3/alpha-gustducin to activate PLC-beta2 and PKC-beta II. Fructose is transported separately by the brush border GLUT5 and then released out of the enterocyte into the blood by GLUT2.

Interactions and regulation
  Key: -> activation, -| inhibition, => induced expression, =| repressed expression, --- binding, -+- dissociation, ..> indirect effect, -/- lost interaction, ... state change.
  D-Fructose -> PIK3R1_2_3/PIK3CA_B_D
  PIK3R1_2_3/PIK3CA_B_D -> Phosphatidylinositol-3,4,5-trisphosphate
  Phosphatidylinositol-3,4,5-trisphosphate -> AKT
  AKT -> SLC2A5 (indirect effect)
  the complex of TAS1R2 + TAS1R3 -> GNAT3
  GNAT3 -> PLCB
  PLCB -> Diacylglycerol
  Diacylglycerol -> PRKCB
  PRKCB -> SLC2A2 (indirect effect)

Orthologs on the map
  hexokinase (HK, K00844) [EC 2.7.1.1]: human HK1, HK2, HK3, HKDC1; budding yeast GLK1, EMI2, HXK1, HXK2, NGK1
  phosphatidylinositol-4,5-bisphosphate 3-kinase catalytic subunit alpha/beta/delta (PIK3CA_B_D, K00922) [EC 2.7.1.153]: human PIK3CA, PIK3CB, PIK3CD, PIK3CG
  glucose-6-phosphatase (G6PC, K01084) [EC 3.1.3.9]: human G6PC1, G6PC2, G6PC3
  alpha-amylase (AMY, amyA, K01176) [EC 3.2.1.1]: human 124905666, 124905668, 128966568, 128966570, AMY1A, AMY1B, AMY1C, AMY2A, AMY2B; E. coli amyA, malS
  sucrase-isomaltase (SI, K01203) [EC 3.2.1.48, 3.2.1.10]: human SI
  lactase-phlorizin hydrolase (LCT, K01229) [EC 3.2.1.108, 3.2.1.62]: human LCT
  sodium/potassium-transporting ATPase subunit gamma (FXYD domain-containing ion transport regulator 2) (FXYD2, ATP1G1, K01538): human FXYD2
  sodium/potassium-transporting ATPase subunit alpha (ATP1A, K01539) [EC 7.2.2.13]: human ATP1A1, ATP1A2, ATP1A3, ATP1A4
  sodium/potassium-transporting ATPase subunit beta (ATP1B, CD298, K01540): human ATP1B4, ATP1B1, ATP1B2, ATP1B3
  phosphoinositide-3-kinase regulatory subunit alpha/beta/delta (PIK3R1_2_3, K02649): human P3R3URF-PIK3R3, PIK3R5, PIK3R1, PIK3R2, PIK3R3
  RAC serine/threonine-protein kinase (AKT, K04456) [EC 2.7.11.1]: human AKT3, AKT1, AKT2
  taste receptor type 1 member 2 (TAS1R2, K04625): human TAS1R2
  taste receptor type 1 member 3 (TAS1R3, K04626): human TAS1R3
  voltage-dependent calcium channel L type alpha-1D (CACNA1D, CAV1.3, K04851): human CACNA1D
  phosphatidylinositol phospholipase C, beta (PLCB, K05858) [EC 3.1.4.11]: human PLCB1, PLCB2, PLCB3, PLCB4
  MFS transporter, SP family, solute carrier family 2 (facilitated glucose transporter), member 2 (SLC2A2, GLUT2, K07593): human SLC2A2
  MFS transporter, SP family, solute carrier family 2 (facilitated glucose/fructose transporter), member 5 (SLC2A5, GLUT5, K08143): human SLC2A5
  MFS transporter, OPA family, solute carrier family 37 (glycerol-6-phosphate transporter), member 4 (SLC37A4, K08171): human SLC37A4
  maltase-glucoamylase (MGAM, K12047) [EC 3.2.1.20, 3.2.1.3]: human MGAM, MGAM2
  solute carrier family 5 (sodium/glucose cotransporter), member 1 (SLC5A1, SGLT1, K14158): human SLC5A1
  classical protein kinase C beta type (PRKCB, K19662) [EC 2.7.11.13]: human PRKCB
  guanine nucleotide-binding protein G(t) subunit alpha 3 (GNAT3, K19729): human GNAT3

Compounds
  CO2 (C00011)
  D-Glucose (C00031)
  Acetate (C00033)
  Calcium cation (C00076)
  Sucrose (C00089)
  D-Glucose 6-phosphate (C00092)
  D-Fructose (C00095)
  D-Galactose (C00124)
  Propanoate (C00163)
  Diacylglycerol (C00165)
  Maltose (C00208)
  Potassium cation (C00238)
  Lactose (C00243)
  Butanoic acid (C00246)
  Hydrogen (C00282)
  Starch (C00369)
  Xylan (C00707)
  Pectin (C00714)
  Cellulose (C00760)
  Sodium cation (C01330)
  Fructan (C01355)
  Maltotriose (C01835)
  Limit dextrin (C02049)
  Phosphatidylinositol-3,4,5-trisphosphate (C05981)
  Gum arabic (C08822)
  Saccharin sodium anhydrous (C12284)
  Sucralose (C12285)

Related pathways
  Tight junction (map04530)
  Taste transduction (map04742)
  Salivary secretion (map04970)
  Pancreatic secretion (map04972)

Cross-references
  GO: 0044245 0001951

References
  Drozdowski LA and Thomson AB. Intestinal sugar transport. World J Gastroenterol 12:1657-70 (2006) doi:10.3748/wjg.v12.i11.1657
  Wright EM et al. Intestinal absorption in health and disease--sugars. Best Pract Res Clin Gastroenterol 17:943-56 (2003) doi:10.1016/S1521-6918(03)00107-0
  Kellett GL et al. Sugar absorption in the intestine: the role of GLUT2. Annu Rev Nutr 28:35-54 (2008) doi:10.1146/annurev.nutr.28.061807.155518
  Mace OJ et al. An energy supply network of nutrient absorption coordinated by calcium and T1R taste receptors in rat small intestine. J Physiol 587:195-210 (2009) doi:10.1113/jphysiol.2008.159616
  Kellett GL and Brot-Laroche E. Apical GLUT2: a major pathway of intestinal sugar absorption. Diabetes 54:3056-62 (2005) doi:10.2337/diabetes.54.10.3056
  Goodman BE. Insights into digestion and absorption of major nutrients in humans. Adv Physiol Educ 34:44-53 (2010) doi:10.1152/advan.00094.2009
  Wright EM et al. Active sugar transport in health and disease. J Intern Med 261:32-43 (2007) doi:10.1111/j.1365-2796.2006.01746.x
  Santer R et al. Intestinal glucose transport: evidence for a membrane traffic-based pathway in humans. Gastroenterology 124:34-9 (2003) doi:10.1053/gast.2003.50009
  Stumpel F et al. Normal kinetics of intestinal glucose absorption in the absence of GLUT2: evidence for a transport pathway requiring glucose phosphorylation and transfer into the endoplasmic reticulum. Proc Natl Acad Sci U S A 98:11330-5 (2001) doi:10.1073/pnas.211357698
  Wright EM et al. Surprising versatility of Na+-glucose cotransporters: SLC5. Physiology (Bethesda) 19:370-6 (2004) doi:10.1152/physiol.00026.2004
  Uldry M and Thorens B. The SLC2 family of facilitated hexose and polyol transporters. Pflugers Arch 447:480-9 (2004) doi:10.1007/s00424-003-1085-0
  Van Beers EH et al. Intestinal brush border glycohydrolases: structure, function, and development. Crit Rev Biochem Mol Biol 30:197-262 (1995) PMID:7555019
  Marsh MN. Digestive-absorptive functions of the enterocyte. Ann R Coll Surg Engl 48:356-68 (1971) PMID:5089892
  Guarner F and Malagelada JR. Gut flora in health and disease. Lancet 361:512-9 (2003) doi:10.1016/S0140-6736(03)12489-0
  Topping DL and Clifton PM. Short-chain fatty acids and human colonic function: roles of resistant starch and nonstarch polysaccharides. Physiol Rev 81:1031-64 (2001) doi:10.1152/physrev.2001.81.3.1031
  PubMed ids linked to this entry: 11427691, 11562503, 12512027, 12583961, 12750891, 14642859, 15546855, 16186415, 16586532, 17222166, 18393659, 19001049, 20522896, 5089892, 7555019
